Caption: Integrated transcriptomic and metabolomic analyses of the phenylpropanoid biosynthesis pathway during M. incognita infection. A Schematic of the phenylpropanoid biosynthesis pathway with heatmaps of associated genes expression in CM083 (left) and CM064 (right) at 7dpi and 14dpi. Key enzyme abbreviations are defined in the figure. B, C Heatmaps showing the accumulated patterns of DAMs within the phenylpropanoid pathway in CM064 and CM083 at 7dpi (B) and 14 dpi (C). Data are derived from three independent biological replicates per condition
Paper: Integrated omics reveal phenylpropanoid biosynthesis as a key defense pathway against Meloidogyne incognita in Cucumis metuliferus. Yaru Wang, et al. BMC Plant Biol. 2026;26(NA). PMC13015142, F5
Pathway figure: Integrated transcriptomic and metabolomic analyses of the phenylpropanoid biosynthesis pathway during M
